# Rv0818 regulon

Organism: Mycobacterium tuberculosis H37Rv
Source: Abasy Atlas

Activated targets (7):
- PE19, PE family protein PE19: weak evidence
- Rv0501, UDP-glucose 4-epimerase GalE: weak evidence
- vapB46, antitoxin VapB46: weak evidence
- glbN, hemoglobin GlbN: weak evidence
- vapC46, ribonuclease VapC46: weak evidence
- nirB, nitrite reductase large subunit NirB: weak evidence
- desA3, stearoyl-CoA 9-desaturase: weak evidence

Repressed targets (4):
- Rv3386, transposase: weak evidence
- fadE5, acyl-CoA dehydrogenase FadE5: weak evidence
- PE15, PE family protein PE15: weak evidence
- Rv1322A, hypothetical protein: weak evidence

Targets with no stated sign (4):
- umaA, mycolic acid synthase UmaA: weak evidence
- Rv0245, oxidoreductase: weak evidence
- Rv2281, phosphate permease: weak evidence
- Rv0045c, hydrolase: weak evidence

Regulator gene: transcriptional regulator
